One subsystem of OptFlux repository model iMA871, a genome-scale metabolic model of an organism that the file does not name: 23 reactions and 16 genes.

- 5,10-Methylenetetrahydrofolate_C20H23N7O6 + dUMP_C9H13N2O8P → 7,8-Dihydrofolate + dTMP_C10H15N2O8P in the cytoplasm. Thymidylate synthase (EC 2.1.1.45), encoded by g49219.
- ATP_C10H16N5O13P3 + dTMP_C10H15N2O8P ⇌ dTDP_C10H16N2O11P2 + ADP_C10H15N5O10P2 in the cytoplasm. dTMP kinase/thymidylate kinase (EC 2.7.4.9), encoded by g56895.
- CTP_C9H16N3O14P3 + AMP_C10H14N5O7P ⇌ CDP_C9H15N3O11P2 + ADP_C10H15N5O10P2 in the cytoplasm. Adenylate kinase (EC 2.7.4.3), encoded by g46678 or g56109.
- CDP_C9H15N3O11P2 + ADP_C10H15N5O10P2 ⇌ CMP_C9H14N3O8P + ATP_C10H16N5O13P3 in the cytoplasm. Cytidylate kinase (EC 2.7.4.14), encoded by g50815.
- 2 H2O_H2O + 2 ATP_C10H16N5O13P3 + L-Glutamine_C5H10N2O3 + CO2_CO2 → Orthophosphate_H3O4P + L-Glutamate_C5H9NO4 + Carbamoyl phosphate_CH4NO5P + 2 ADP_C10H15N5O10P2 in the cytoplasm. Carbamoyl-phosphate synthetase, aspartate transcarbamylase, and glutamine amidotransferase (EC 6.3.5.5), encoded by (g53574 and g53574) and g54890.
- dUMP_C9H13N2O8P + ATP_C10H16N5O13P3 ⇌ dUDP_C9H14N2O11P2 + ADP_C10H15N5O10P2 in the cytoplasm. Uridylate kinase (EC 2.7.4.9), encoded by g56895.
- dUDP_C9H14N2O11P2 + ATP_C10H16N5O13P3 ⇌ dUTP_C9H15N2O14P3 + ADP_C10H15N5O10P2 in the cytoplasm. Nucleoside-diphosphate kinase (EC 2.7.4.6), encoded by g212435.
- ATP_C10H16N5O13P3 + dCMP_C9H14N3O7P ⇌ ADP_C10H15N5O10P2 + dCDP_C9H15N3O10P2 in the cytoplasm. Nucleoside-phosphate kinase/ATP:UMP-CMP phosphotransferase/cytidylate kinase (EC 2.7.4.14), encoded by g50815.
- ATP_C10H16N5O13P3 + dCDP_C9H15N3O10P2 ⇌ dCTP_C9H16N3O13P3 + ADP_C10H15N5O10P2 in the cytoplasm. Nucleoside-diphosphate kinase (EC 2.7.4.6), encoded by g212435.
- CTP_C9H16N3O14P3 + ADP_C10H15N5O10P2 ⇌ CDP_C9H15N3O11P2 + ATP_C10H16N5O13P3 in the cytoplasm. Nucleoside-diphosphate kinase (EC 2.7.4.6), encoded by g212435.
- NH3_H3N + ATP_C10H16N5O13P3 + UTP_C9H15N2O15P3 → CTP_C9H16N3O14P3 + Orthophosphate_H3O4P + ADP_C10H15N5O10P2 in the cytoplasm. CTP synthase (EC 6.3.4.2), encoded by g57431.
- ATP_C10H16N5O13P3 + UDP_C9H14N2O12P2 ⇌ ADP_C10H15N5O10P2 + UTP_C9H15N2O15P3 in the cytoplasm. Nucleoside-diphosphate kinase (EC 2.7.4.6), encoded by g212435.
- AMP_C10H14N5O7P + UTP_C9H15N2O15P3 ⇌ UDP_C9H14N2O12P2 + ADP_C10H15N5O10P2 in the cytoplasm. Adenylate kinase (EC 2.7.4.3), encoded by g46678 or g56109.
- UDP_C9H14N2O12P2 + ADP_C10H15N5O10P2 ⇌ UMP_C9H13N2O9P + ATP_C10H16N5O13P3 in the cytoplasm. Cytidylate kinase (EC 2.7.4.14), encoded by g50815.
- H2O_H2O + ATP_C10H16N5O13P3 + UTP_C9H15N2O15P3 + L-Glutamine_C5H10N2O3 → CTP_C9H16N3O14P3 + Orthophosphate_H3O4P + L-Glutamate_C5H9NO4 + ADP_C10H15N5O10P2 in the cytoplasm. CTP synthase (EC 6.3.4.2), encoded by g57431.
- dTDP_C10H16N2O11P2 + ATP_C10H16N5O13P3 ⇌ dTTP_C10H17N2O14P3 + ADP_C10H15N5O10P2 in the cytoplasm. Nucleoside-diphosphate kinase (EC 2.7.4.6), encoded by g212435.
- UDP_C9H14N2O12P2 + Reduced thioredoxin → H2O_H2O + dUDP_C9H14N2O11P2 + Oxidized thioredoxin in the cytoplasm. Ribonucleotide reductase, small subunit (alt), beta chain (EC 1.17.4.1), encoded by g57102 and g56635.
- N-Carbamoyl-L-aspartate_C5H8N2O5 ⇌ H2O_H2O + (S)-Dihydroorotate_C5H6N2O4 in the cytoplasm. Dihydroorotase (EC 3.5.2.3), encoded by g205639 or g55738.
- (S)-Dihydroorotate_C5H6N2O4 + Oxygen_O2 → Hydrogen peroxide_H2O2 + Orotate_C5H4N2O4 in the cytoplasm. Dihydroorotate dehydrogenase (EC 1.3.3.1), encoded by g36779.
- 5-Phospho-alpha-D-ribose 1-diphosphate_C5H13O14P3 + Orotate_C5H4N2O4 ⇌ Orotidine 5'-phosphate_C10H13N2O11P + Pyrophosphate_H4O7P2 in the cytoplasm. Orotate phosphoribosyltransferase 1 (EC 2.4.2.10), encoded by g55173.
- Orotidine 5'-phosphate_C10H13N2O11P → UMP_C9H13N2O9P + CO2_CO2 in the cytoplasm. Orotidine-5'-phosphate decarboxylase (pyrA) (EC 4.1.1.23), encoded by g56726.
- CDP_C9H15N3O11P2 + Reduced thioredoxin → H2O_H2O + Oxidized thioredoxin + dCDP_C9H15N3O10P2 in the cytoplasm. Ribonucleotide reductase, small subunit (alt), beta chain (EC 1.17.4.1), encoded by g57102 and g56635.
- L-Aspartate_C4H7NO4 + Carbamoyl phosphate_CH4NO5P → N-Carbamoyl-L-aspartate_C5H8N2O5 + Orthophosphate_H3O4P in the cytoplasm. Aspartate-carbamoyltransferase (EC 2.1.3.2), encoded by g55738.

Genes: g55738, g53574, g54890, g46678, g56109, g57102, g56635, g50815, g56895, g212435, g49219, g36779, g205639, g57431, g56726, g55173

Subsystem: Pyrimidine biosynthesis (UTP, CTP, dCTP, dUTP and dTTP)